Pathway figure: Higher-order assemblies in immune signaling: supramolecular complexes and phase separation
Paper: Higher-order assemblies in immune signaling: supramolecular complexes and phase separation. Shiyu Xia, et al. Protein Cell. 2021 Sep;12(9):680-694. PMC8403095, F7
Candidate Homo sapiens genes, from OCR of the figure and alias matching: CD4, GRB2, LCK, LAT, ZAP70

Caption: Phase separation in TCR signaling. (A) Overview of the TCR signaling pathway. (B) Schematic of liquid-liquid phase separation that is assembled by LAT, Grb2, and SOS
